One subsystem of Bordbar2011_TissueSpecific-Hepatocyte_MetabolicNetwork (BioModels MODEL1111070001), a genome-scale metabolic model of Homo sapiens: 1 reaction and 1 gene.

1. cholesterol esterase, hepatocyte
   Cholesterol + 0.001 Average fatty acid, human hepatocyte + H+ ⇌ 0.001 Cholesterol ester, hepatocyte + H2O  (cytoplasm)
   Genes: NM_001807.3

Subsystem: Sterol Biosynthesis